ABC-type fatty-acyl-CoA transporter
EC 7.6.2.4
Class: Translocases > Catalysing the translocation of other compounds > Linked to the hydrolysis of a nucleoside triphosphate
Systematic name: ATP phosphohydrolase (ABC-type, fatty-acyl-CoA-transporting)
Also called: fatty-acyl-CoA-transporting ATPase

## Reaction
ATP + H2O + fatty acyl CoA[side 1] = ADP + phosphate + fatty acyl CoA[side 2]

## Substrates
ATP; H2O; fatty acyl CoA[side 1]

## Products
ADP; phosphate; fatty acyl CoA[side 2]

## Comment
An ATP-binding cassette (ABC) type transporter, characterized by the presence of two similar ATP-binding domains/proteins and two integral membrane domains/proteins. Does not undergo phosphorylation during the transport process. An animal and yeast enzyme that transports fatty acyl CoA into and out of peroxisomes. In humans, it is associated with Zellweger's syndrome.

## Orthologs
ATP-binding cassette, subfamily D (ALD), member 3 (ABCD3, PMP70, K05677): human ABCD3
ATP-binding cassette, subfamily D (ALD), peroxisomal ABC transporter (ABCD1, PXA1, K25819): Arabidopsis ABCD1
ATP-binding cassette, subfamily D (ALD), member 2 (ABCD2, ALDL1, K05676): human ABCD2
ATP-binding cassette, subfamily D (ALD), peroxisomal long-chain fatty acid import protein (PXA, K15628): budding yeast PXA2, PXA1
ATP-binding cassette, subfamily D (ALD), member 1 (ABCD1, ALD, K05675): human ABCD1

## History
EC 7.6.2.4 created 2000 as EC 3.6.3.47, transferred 2018 to EC 7.6.2.4

## References
Kamijo K et al. The 70-kDa peroxisomal membrane protein is a member of the Mdr (P-glycoprotein)-related ATP-binding protein superfamily. J Biol Chem 265:4534-40 (1990) PMID:1968461
Hettema EH et al. The ABC transporter proteins Pat1 and Pat2 are required for import of long-chain fatty acids into peroxisomes of Saccharomyces cerevisiae. EMBO J 15:3813-22 (1996) PMID:8670886
Saier MH Jr. Molecular phylogeny as a basis for the classification of transport proteins from bacteria, archaea and eukarya. Adv Microb Physiol 40:81-136 (1998) PMID:9889977
